A compound

Properties:
Formula: CH4SO3
Exact mass: 95.9881
Mol weight: 96.11

Reactions:
this compound + NADH + H+ + Oxygen <=> Formaldehyde + NAD+ + Sulfite + H2O (R09513, EC 1.14.13.111)
Dimethyl sulfone + 2 Reduced FMN + 2 Oxygen <=> this compound + Formaldehyde + 2 FMN + 2 H2O (R10203, EC 1.14.14.35)
this compound + Reduced FMN + Oxygen <=> FMN + Sulfite + H2O + Formaldehyde (R10206, EC 1.14.14.34, 1.14.14.5)

Pathways:
Sulfur metabolism (map00920)
Metabolic pathways (map01100)
Microbial metabolism in diverse environments (map01120)

The compound described above: Methanesulfonic acid
KEGG compound C11145
Also called: Methanesulfonate

Cross-references:
CAS: 75-75-2
PubChem: 13327
PDB-CCD: 03S[PDBj]
NIKKAJI: J1.465F
